profenamine
Anopheles gambiae, Comparative Toxicogenomics Database, MeSH C084820

Profenamine results in decreased activity of protein:
- ACE1 (PMID 19607916)
